Organism: Bos taurus

Pathways
De Novo Triacylglycerol Biosynthesis TG(20:0/20:3(5Z,8Z,11Z)/22:6(4Z,7Z,10Z,13Z,16Z,19Z)) (SMP0076241); De Novo Triacylglycerol Biosynthesis TG(20:0/20:3(5Z,8Z,11Z)/24:0) (SMP0076242); De Novo Triacylglycerol Biosynthesis TG(20:0/20:3(5Z,8Z,11Z)/24:1(15Z)) (SMP0076243); De Novo Triacylglycerol Biosynthesis TG(20:0/20:3(8Z,11Z,14Z)/20:3(8Z,11Z,14Z)) (SMP0076244); De Novo Triacylglycerol Biosynthesis TG(20:0/20:3(8Z,11Z,14Z)/20:4(5Z,8Z,11Z,14Z)) (SMP0076245); De Novo Triacylglycerol Biosynthesis TG(20:0/20:3(8Z,11Z,14Z)/20:4(8Z,11Z,14Z,17Z)) (SMP0076246); De Novo Triacylglycerol Biosynthesis TG(20:0/20:3(8Z,11Z,14Z)/20:5(5Z,8Z,11Z,14Z,17Z)) (SMP0076247); De Novo Triacylglycerol Biosynthesis TG(20:0/20:3(8Z,11Z,14Z)/22:0) (SMP0076248); De Novo Triacylglycerol Biosynthesis TG(20:0/20:3(8Z,11Z,14Z)/22:1(13Z)) (SMP0076249); De Novo Triacylglycerol Biosynthesis TG(20:0/20:3(8Z,11Z,14Z)/22:2(13Z,16Z)) (SMP0076250); De Novo Triacylglycerol Biosynthesis TG(20:0/20:3(8Z,11Z,14Z)/22:4(7Z,10Z,13Z,16Z)) (SMP0076251); De Novo Triacylglycerol Biosynthesis TG(20:0/20:3(8Z,11Z,14Z)/22:5(4Z,7Z,10Z,13Z,16Z)) (SMP0076252); De Novo Triacylglycerol Biosynthesis TG(20:0/20:3(8Z,11Z,14Z)/22:5(7Z,10Z,13Z,16Z,19Z)) (SMP0076253); De Novo Triacylglycerol Biosynthesis TG(20:0/20:3(8Z,11Z,14Z)/22:6(4Z,7Z,10Z,13Z,16Z,19Z)) (SMP0076254); De Novo Triacylglycerol Biosynthesis TG(20:0/20:3(8Z,11Z,14Z)/24:0) (SMP0076255); De Novo Triacylglycerol Biosynthesis TG(20:0/20:3(8Z,11Z,14Z)/24:1(15Z)) (SMP0076256); De Novo Triacylglycerol Biosynthesis TG(20:0/20:4(5Z,8Z,11Z,14Z)/20:4(5Z,8Z,11Z,14Z)) (SMP0076257); De Novo Triacylglycerol Biosynthesis TG(20:0/20:4(5Z,8Z,11Z,14Z)/20:4(8Z,11Z,14Z,17Z)) (SMP0076258); De Novo Triacylglycerol Biosynthesis TG(20:0/20:4(5Z,8Z,11Z,14Z)/20:5(5Z,8Z,11Z,14Z,17Z)) (SMP0076259); De Novo Triacylglycerol Biosynthesis TG(20:0/20:4(5Z,8Z,11Z,14Z)/22:0) (SMP0076260); De Novo Triacylglycerol Biosynthesis TG(20:0/20:4(5Z,8Z,11Z,14Z)/22:1(13Z)) (SMP0076261); De Novo Triacylglycerol Biosynthesis TG(20:0/20:4(5Z,8Z,11Z,14Z)/22:2(13Z,16Z)) (SMP0076262); De Novo Triacylglycerol Biosynthesis TG(20:0/20:4(5Z,8Z,11Z,14Z)/22:4(7Z,10Z,13Z,16Z)) (SMP0076263); De Novo Triacylglycerol Biosynthesis TG(20:0/20:4(5Z,8Z,11Z,14Z)/22:5(4Z,7Z,10Z,13Z,16Z)) (SMP0076264); De Novo Triacylglycerol Biosynthesis TG(20:0/20:4(5Z,8Z,11Z,14Z)/22:5(7Z,10Z,13Z,16Z,19Z)) (SMP0076265); De Novo Triacylglycerol Biosynthesis TG(20:0/20:4(5Z,8Z,11Z,14Z)/22:6(4Z,7Z,10Z,13Z,16Z,19Z)) (SMP0076266); De Novo Triacylglycerol Biosynthesis TG(20:0/20:4(5Z,8Z,11Z,14Z)/24:0) (SMP0076267); De Novo Triacylglycerol Biosynthesis TG(20:0/20:4(5Z,8Z,11Z,14Z)/24:1(15Z)) (SMP0076268); De Novo Triacylglycerol Biosynthesis TG(20:0/20:4(8Z,11Z,14Z,17Z)/20:4(8Z,11Z,14Z,17Z)) (SMP0076269); De Novo Triacylglycerol Biosynthesis TG(20:0/20:4(8Z,11Z,14Z,17Z)/20:5(5Z,8Z,11Z,14Z,17Z)) (SMP0076270); De Novo Triacylglycerol Biosynthesis TG(20:0/20:4(8Z,11Z,14Z,17Z)/22:0) (SMP0076271); De Novo Triacylglycerol Biosynthesis TG(20:0/20:4(8Z,11Z,14Z,17Z)/22:1(13Z)) (SMP0076272); De Novo Triacylglycerol Biosynthesis TG(20:0/20:4(8Z,11Z,14Z,17Z)/22:2(13Z,16Z)) (SMP0076273); De Novo Triacylglycerol Biosynthesis TG(20:0/20:4(8Z,11Z,14Z,17Z)/22:4(7Z,10Z,13Z,16Z)) (SMP0076274); De Novo Triacylglycerol Biosynthesis TG(20:0/20:4(8Z,11Z,14Z,17Z)/22:5(4Z,7Z,10Z,13Z,16Z)) (SMP0076275); De Novo Triacylglycerol Biosynthesis TG(20:0/20:4(8Z,11Z,14Z,17Z)/22:5(7Z,10Z,13Z,16Z,19Z)) (SMP0076276); De Novo Triacylglycerol Biosynthesis TG(20:0/20:4(8Z,11Z,14Z,17Z)/22:6(4Z,7Z,10Z,13Z,16Z,19Z)) (SMP0076277); De Novo Triacylglycerol Biosynthesis TG(20:0/20:4(8Z,11Z,14Z,17Z)/24:0) (SMP0076278); De Novo Triacylglycerol Biosynthesis TG(20:0/20:4(8Z,11Z,14Z,17Z)/24:1(15Z)) (SMP0076279); De Novo Triacylglycerol Biosynthesis TG(20:0/20:5(5Z,8Z,11Z,14Z,17Z)/20:5(5Z,8Z,11Z,14Z,17Z)) (SMP0076280); De Novo Triacylglycerol Biosynthesis TG(20:0/20:5(5Z,8Z,11Z,14Z,17Z)/22:0) (SMP0076281); De Novo Triacylglycerol Biosynthesis TG(20:0/20:5(5Z,8Z,11Z,14Z,17Z)/22:1(13Z)) (SMP0076282); De Novo Triacylglycerol Biosynthesis TG(20:0/20:5(5Z,8Z,11Z,14Z,17Z)/22:2(13Z,16Z)) (SMP0076283); De Novo Triacylglycerol Biosynthesis TG(20:0/20:5(5Z,8Z,11Z,14Z,17Z)/22:4(7Z,10Z,13Z,16Z)) (SMP0076284); De Novo Triacylglycerol Biosynthesis TG(20:0/20:5(5Z,8Z,11Z,14Z,17Z)/22:5(4Z,7Z,10Z,13Z,16Z)) (SMP0076285); De Novo Triacylglycerol Biosynthesis TG(20:0/20:5(5Z,8Z,11Z,14Z,17Z)/22:5(7Z,10Z,13Z,16Z,19Z)) (SMP0076286); De Novo Triacylglycerol Biosynthesis TG(20:0/20:5(5Z,8Z,11Z,14Z,17Z)/22:6(4Z,7Z,10Z,13Z,16Z,19Z)) (SMP0076287); De Novo Triacylglycerol Biosynthesis TG(20:0/20:5(5Z,8Z,11Z,14Z,17Z)/24:0) (SMP0076288); De Novo Triacylglycerol Biosynthesis TG(20:0/20:5(5Z,8Z,11Z,14Z,17Z)/24:1(15Z)) (SMP0076289); De Novo Triacylglycerol Biosynthesis TG(20:0/21:0/21:0) (SMP0108389); De Novo Triacylglycerol Biosynthesis TG(20:0/21:0/22:0) (SMP0108370); De Novo Triacylglycerol Biosynthesis TG(20:0/21:0/a-13:0) (SMP0109231); De Novo Triacylglycerol Biosynthesis TG(20:0/21:0/a-15:0) (SMP0109232); De Novo Triacylglycerol Biosynthesis TG(20:0/21:0/a-17:0) (SMP0109233); De Novo Triacylglycerol Biosynthesis TG(20:0/21:0/a-21:0) (SMP0109234); De Novo Triacylglycerol Biosynthesis TG(20:0/21:0/a-25:0) (SMP0109235); De Novo Triacylglycerol Biosynthesis TG(20:0/21:0/i-12:0) (SMP0109236); De Novo Triacylglycerol Biosynthesis TG(20:0/21:0/i-13:0) (SMP0109237); De Novo Triacylglycerol Biosynthesis TG(20:0/21:0/i-14:0) (SMP0109238); De Novo Triacylglycerol Biosynthesis TG(20:0/21:0/i-15:0) (SMP0109239); De Novo Triacylglycerol Biosynthesis TG(20:0/21:0/i-16:0) (SMP0109240); De Novo Triacylglycerol Biosynthesis TG(20:0/21:0/i-17:0) (SMP0109241); De Novo Triacylglycerol Biosynthesis TG(20:0/21:0/i-18:0) (SMP0109242); De Novo Triacylglycerol Biosynthesis TG(20:0/21:0/i-19:0) (SMP0109243); De Novo Triacylglycerol Biosynthesis TG(20:0/21:0/i-20:0) (SMP0109244); De Novo Triacylglycerol Biosynthesis TG(20:0/21:0/i-21:0) (SMP0109245); De Novo Triacylglycerol Biosynthesis TG(20:0/21:0/i-22:0) (SMP0109246); De Novo Triacylglycerol Biosynthesis TG(20:0/21:0/i-24:0) (SMP0109247); De Novo Triacylglycerol Biosynthesis TG(20:0/22:0/22:0) (SMP0076290); De Novo Triacylglycerol Biosynthesis TG(20:0/22:0/22:1(13Z)) (SMP0076291); De Novo Triacylglycerol Biosynthesis TG(20:0/22:0/22:2(13Z,16Z)) (SMP0076292); De Novo Triacylglycerol Biosynthesis TG(20:0/22:0/22:4(7Z,10Z,13Z,16Z)) (SMP0076293); De Novo Triacylglycerol Biosynthesis TG(20:0/22:0/22:5(4Z,7Z,10Z,13Z,16Z)) (SMP0076294); De Novo Triacylglycerol Biosynthesis TG(20:0/22:0/22:5(7Z,10Z,13Z,16Z,19Z)) (SMP0076295); De Novo Triacylglycerol Biosynthesis TG(20:0/22:0/22:6(4Z,7Z,10Z,13Z,16Z,19Z)) (SMP0076296); De Novo Triacylglycerol Biosynthesis TG(20:0/22:0/24:0) (SMP0076297); De Novo Triacylglycerol Biosynthesis TG(20:0/22:0/24:1(15Z)) (SMP0076298); De Novo Triacylglycerol Biosynthesis TG(20:0/22:0/a-13:0) (SMP0109248); De Novo Triacylglycerol Biosynthesis TG(20:0/22:0/a-15:0) (SMP0109249); De Novo Triacylglycerol Biosynthesis TG(20:0/22:0/a-17:0) (SMP0109250); De Novo Triacylglycerol Biosynthesis TG(20:0/22:0/a-21:0) (SMP0109251); De Novo Triacylglycerol Biosynthesis TG(20:0/22:0/a-25:0) (SMP0109252); De Novo Triacylglycerol Biosynthesis TG(20:0/22:0/i-12:0) (SMP0109253); De Novo Triacylglycerol Biosynthesis TG(20:0/22:0/i-13:0) (SMP0109254); De Novo Triacylglycerol Biosynthesis TG(20:0/22:0/i-14:0) (SMP0109255); De Novo Triacylglycerol Biosynthesis TG(20:0/22:0/i-15:0) (SMP0109256); De Novo Triacylglycerol Biosynthesis TG(20:0/22:0/i-16:0) (SMP0109257); De Novo Triacylglycerol Biosynthesis TG(20:0/22:0/i-17:0) (SMP0109258); De Novo Triacylglycerol Biosynthesis TG(20:0/22:0/i-18:0) (SMP0109259); De Novo Triacylglycerol Biosynthesis TG(20:0/22:0/i-19:0) (SMP0109260); De Novo Triacylglycerol Biosynthesis TG(20:0/22:0/i-20:0) (SMP0109261); De Novo Triacylglycerol Biosynthesis TG(20:0/22:0/i-21:0) (SMP0109262); De Novo Triacylglycerol Biosynthesis TG(20:0/22:0/i-22:0) (SMP0109263); De Novo Triacylglycerol Biosynthesis TG(20:0/22:0/i-24:0) (SMP0109264); De Novo Triacylglycerol Biosynthesis TG(20:0/22:1(13Z)/22:1(13Z)) (SMP0076299); De Novo Triacylglycerol Biosynthesis TG(20:0/22:1(13Z)/22:2(13Z,16Z)) (SMP0076300); De Novo Triacylglycerol Biosynthesis TG(20:0/22:1(13Z)/22:4(7Z,10Z,13Z,16Z)) (SMP0076301); De Novo Triacylglycerol Biosynthesis TG(20:0/22:1(13Z)/22:5(4Z,7Z,10Z,13Z,16Z)) (SMP0076302); De Novo Triacylglycerol Biosynthesis TG(20:0/22:1(13Z)/22:5(7Z,10Z,13Z,16Z,19Z)) (SMP0076303); De Novo Triacylglycerol Biosynthesis TG(20:0/22:1(13Z)/22:6(4Z,7Z,10Z,13Z,16Z,19Z)) (SMP0076304); De Novo Triacylglycerol Biosynthesis TG(20:0/22:1(13Z)/24:0) (SMP0076305); De Novo Triacylglycerol Biosynthesis TG(20:0/22:1(13Z)/24:1(15Z)) (SMP0076306); De Novo Triacylglycerol Biosynthesis TG(20:0/22:2(13Z,16Z)/22:2(13Z,16Z)) (SMP0076307); De Novo Triacylglycerol Biosynthesis TG(20:0/22:2(13Z,16Z)/22:4(7Z,10Z,13Z,16Z)) (SMP0076308); De Novo Triacylglycerol Biosynthesis TG(20:0/22:2(13Z,16Z)/22:5(4Z,7Z,10Z,13Z,16Z)) (SMP0076309); De Novo Triacylglycerol Biosynthesis TG(20:0/22:2(13Z,16Z)/22:5(7Z,10Z,13Z,16Z,19Z)) (SMP0076310); De Novo Triacylglycerol Biosynthesis TG(20:0/22:2(13Z,16Z)/22:6(4Z,7Z,10Z,13Z,16Z,19Z)) (SMP0076311); De Novo Triacylglycerol Biosynthesis TG(20:0/22:2(13Z,16Z)/24:0) (SMP0076312); De Novo Triacylglycerol Biosynthesis TG(20:0/22:2(13Z,16Z)/24:1(15Z)) (SMP0076313); De Novo Triacylglycerol Biosynthesis TG(20:0/22:4(7Z,10Z,13Z,16Z)/22:4(7Z,10Z,13Z,16Z)) (SMP0076314); De Novo Triacylglycerol Biosynthesis TG(20:0/22:4(7Z,10Z,13Z,16Z)/22:5(4Z,7Z,10Z,13Z,16Z)) (SMP0076315); De Novo Triacylglycerol Biosynthesis TG(20:0/22:4(7Z,10Z,13Z,16Z)/22:5(7Z,10Z,13Z,16Z,19Z)) (SMP0076316); De Novo Triacylglycerol Biosynthesis TG(20:0/22:4(7Z,10Z,13Z,16Z)/22:6(4Z,7Z,10Z,13Z,16Z,19Z)) (SMP0076317); De Novo Triacylglycerol Biosynthesis TG(20:0/22:4(7Z,10Z,13Z,16Z)/24:0) (SMP0076318); De Novo Triacylglycerol Biosynthesis TG(20:0/22:4(7Z,10Z,13Z,16Z)/24:1(15Z)) (SMP0076319); De Novo Triacylglycerol Biosynthesis TG(20:0/22:5(4Z,7Z,10Z,13Z,16Z)/22:5(4Z,7Z,10Z,13Z,16Z)) (SMP0076320); De Novo Triacylglycerol Biosynthesis TG(20:0/22:5(4Z,7Z,10Z,13Z,16Z)/22:5(7Z,10Z,13Z,16Z,19Z)) (SMP0076321); De Novo Triacylglycerol Biosynthesis TG(20:0/22:5(4Z,7Z,10Z,13Z,16Z)/22:6(4Z,7Z,10Z,13Z,16Z,19Z)) (SMP0076322); De Novo Triacylglycerol Biosynthesis TG(20:0/22:5(4Z,7Z,10Z,13Z,16Z)/24:0) (SMP0076323); De Novo Triacylglycerol Biosynthesis TG(20:0/22:5(4Z,7Z,10Z,13Z,16Z)/24:1(15Z)) (SMP0076324); De Novo Triacylglycerol Biosynthesis TG(20:0/22:5(7Z,10Z,13Z,16Z,19Z)/22:5(7Z,10Z,13Z,16Z,19Z)) (SMP0076325); De Novo Triacylglycerol Biosynthesis TG(20:0/22:5(7Z,10Z,13Z,16Z,19Z)/22:6(4Z,7Z,10Z,13Z,16Z,19Z)) (SMP0076326); De Novo Triacylglycerol Biosynthesis TG(20:0/22:5(7Z,10Z,13Z,16Z,19Z)/24:0) (SMP0076327); De Novo Triacylglycerol Biosynthesis TG(20:0/22:5(7Z,10Z,13Z,16Z,19Z)/24:1(15Z)) (SMP0076328); De Novo Triacylglycerol Biosynthesis TG(20:0/22:6(4Z,7Z,10Z,13Z,16Z,19Z)/22:6(4Z,7Z,10Z,13Z,16Z,19Z)) (SMP0076329); De Novo Triacylglycerol Biosynthesis TG(20:0/22:6(4Z,7Z,10Z,13Z,16Z,19Z)/24:0) (SMP0076330); De Novo Triacylglycerol Biosynthesis TG(20:0/22:6(4Z,7Z,10Z,13Z,16Z,19Z)/24:1(15Z)) (SMP0076331); De Novo Triacylglycerol Biosynthesis TG(20:0/24:0/24:0) (SMP0076332); De Novo Triacylglycerol Biosynthesis TG(20:0/24:0/24:1(15Z)) (SMP0076333); De Novo Triacylglycerol Biosynthesis TG(20:0/24:1(15Z)/24:1(15Z)) (SMP0076334); De Novo Triacylglycerol Biosynthesis TG(20:0/8:0/10:0) (SMP0108298); De Novo Triacylglycerol Biosynthesis TG(20:0/8:0/14:0) (SMP0108246); De Novo Triacylglycerol Biosynthesis TG(20:0/8:0/15:0) (SMP0108285); De Novo Triacylglycerol Biosynthesis TG(20:0/8:0/16:0) (SMP0108280); De Novo Triacylglycerol Biosynthesis TG(20:0/8:0/19:0) (SMP0108310); De Novo Triacylglycerol Biosynthesis TG(20:0/8:0/21:0) (SMP0108245); De Novo Triacylglycerol Biosynthesis TG(20:0/8:0/22:0) (SMP0108260); De Novo Triacylglycerol Biosynthesis TG(20:0/8:0/8:0) (SMP0108325); De Novo Triacylglycerol Biosynthesis TG(20:0/8:0/a-13:0) (SMP0109265); De Novo Triacylglycerol Biosynthesis TG(20:0/8:0/a-15:0) (SMP0109266); De Novo Triacylglycerol Biosynthesis TG(20:0/8:0/a-17:0) (SMP0109267); De Novo Triacylglycerol Biosynthesis TG(20:0/8:0/a-21:0) (SMP0109268); De Novo Triacylglycerol Biosynthesis TG(20:0/8:0/a-25:0) (SMP0109269); De Novo Triacylglycerol Biosynthesis TG(20:0/8:0/i-12:0) (SMP0109270); De Novo Triacylglycerol Biosynthesis TG(20:0/8:0/i-13:0) (SMP0109271); De Novo Triacylglycerol Biosynthesis TG(20:0/8:0/i-14:0) (SMP0109272); De Novo Triacylglycerol Biosynthesis TG(20:0/8:0/i-15:0) (SMP0109273); De Novo Triacylglycerol Biosynthesis TG(20:0/8:0/i-16:0) (SMP0109274); De Novo Triacylglycerol Biosynthesis TG(20:0/8:0/i-17:0) (SMP0109275); De Novo Triacylglycerol Biosynthesis TG(20:0/8:0/i-18:0) (SMP0109276); De Novo Triacylglycerol Biosynthesis TG(20:0/8:0/i-19:0) (SMP0109277); De Novo Triacylglycerol Biosynthesis TG(20:0/8:0/i-20:0) (SMP0109278); De Novo Triacylglycerol Biosynthesis TG(20:0/8:0/i-21:0) (SMP0109279); De Novo Triacylglycerol Biosynthesis TG(20:0/8:0/i-22:0) (SMP0109280); De Novo Triacylglycerol Biosynthesis TG(20:0/8:0/i-24:0) (SMP0109281); De Novo Triacylglycerol Biosynthesis TG(20:0/a-13:0/a-13:0) (SMP0109282); De Novo Triacylglycerol Biosynthesis TG(20:0/a-13:0/a-15:0) (SMP0109283); De Novo Triacylglycerol Biosynthesis TG(20:0/a-13:0/a-17:0) (SMP0109284); De Novo Triacylglycerol Biosynthesis TG(20:0/a-13:0/a-21:0) (SMP0109285); De Novo Triacylglycerol Biosynthesis TG(20:0/a-13:0/a-25:0) (SMP0109286); De Novo Triacylglycerol Biosynthesis TG(20:0/a-13:0/i-12:0) (SMP0109287); De Novo Triacylglycerol Biosynthesis TG(20:0/a-13:0/i-13:0) (SMP0109288); De Novo Triacylglycerol Biosynthesis TG(20:0/a-13:0/i-14:0) (SMP0109289); De Novo Triacylglycerol Biosynthesis TG(20:0/a-13:0/i-15:0) (SMP0109290); De Novo Triacylglycerol Biosynthesis TG(20:0/a-13:0/i-16:0) (SMP0109291); De Novo Triacylglycerol Biosynthesis TG(20:0/a-13:0/i-17:0) (SMP0109292); De Novo Triacylglycerol Biosynthesis TG(20:0/a-13:0/i-18:0) (SMP0109293); De Novo Triacylglycerol Biosynthesis TG(20:0/a-13:0/i-19:0) (SMP0109294); De Novo Triacylglycerol Biosynthesis TG(20:0/a-13:0/i-20:0) (SMP0109295); De Novo Triacylglycerol Biosynthesis TG(20:0/a-13:0/i-21:0) (SMP0109296); De Novo Triacylglycerol Biosynthesis TG(20:0/a-13:0/i-22:0) (SMP0109297); De Novo Triacylglycerol Biosynthesis TG(20:0/a-13:0/i-24:0) (SMP0109298); De Novo Triacylglycerol Biosynthesis TG(20:0/a-15:0/a-15:0) (SMP0109299); De Novo Triacylglycerol Biosynthesis TG(20:0/a-15:0/a-17:0) (SMP0109300); De Novo Triacylglycerol Biosynthesis TG(20:0/a-15:0/a-21:0) (SMP0109301); De Novo Triacylglycerol Biosynthesis TG(20:0/a-15:0/a-25:0) (SMP0109302); De Novo Triacylglycerol Biosynthesis TG(20:0/a-15:0/i-12:0) (SMP0109303); De Novo Triacylglycerol Biosynthesis TG(20:0/a-15:0/i-13:0) (SMP0109304); De Novo Triacylglycerol Biosynthesis TG(20:0/a-15:0/i-14:0) (SMP0109305); De Novo Triacylglycerol Biosynthesis TG(20:0/a-15:0/i-15:0) (SMP0109306); De Novo Triacylglycerol Biosynthesis TG(20:0/a-15:0/i-16:0) (SMP0109307); De Novo Triacylglycerol Biosynthesis TG(20:0/a-15:0/i-17:0) (SMP0109308); De Novo Triacylglycerol Biosynthesis TG(20:0/a-15:0/i-18:0) (SMP0109309); De Novo Triacylglycerol Biosynthesis TG(20:0/a-15:0/i-19:0) (SMP0109310); De Novo Triacylglycerol Biosynthesis TG(20:0/a-15:0/i-20:0) (SMP0109311); De Novo Triacylglycerol Biosynthesis TG(20:0/a-15:0/i-21:0) (SMP0109312); De Novo Triacylglycerol Biosynthesis TG(20:0/a-15:0/i-22:0) (SMP0109313); De Novo Triacylglycerol Biosynthesis TG(20:0/a-15:0/i-24:0) (SMP0109314); De Novo Triacylglycerol Biosynthesis TG(20:0/a-17:0/a-17:0) (SMP0109315); De Novo Triacylglycerol Biosynthesis TG(20:0/a-17:0/a-21:0) (SMP0109316); De Novo Triacylglycerol Biosynthesis TG(20:0/a-17:0/a-25:0) (SMP0109317); De Novo Triacylglycerol Biosynthesis TG(20:0/a-17:0/i-12:0) (SMP0109318); De Novo Triacylglycerol Biosynthesis TG(20:0/a-17:0/i-13:0) (SMP0109319); De Novo Triacylglycerol Biosynthesis TG(20:0/a-17:0/i-14:0) (SMP0109320); De Novo Triacylglycerol Biosynthesis TG(20:0/a-17:0/i-15:0) (SMP0109321); De Novo Triacylglycerol Biosynthesis TG(20:0/a-17:0/i-16:0) (SMP0109322); De Novo Triacylglycerol Biosynthesis TG(20:0/a-17:0/i-17:0) (SMP0109323); De Novo Triacylglycerol Biosynthesis TG(20:0/a-17:0/i-18:0) (SMP0109324); De Novo Triacylglycerol Biosynthesis TG(20:0/a-17:0/i-19:0) (SMP0109325); De Novo Triacylglycerol Biosynthesis TG(20:0/a-17:0/i-20:0) (SMP0109326); De Novo Triacylglycerol Biosynthesis TG(20:0/a-17:0/i-21:0) (SMP0109327); De Novo Triacylglycerol Biosynthesis TG(20:0/a-17:0/i-22:0) (SMP0109328); De Novo Triacylglycerol Biosynthesis TG(20:0/a-17:0/i-24:0) (SMP0109329); De Novo Triacylglycerol Biosynthesis TG(20:0/a-21:0/12:0) (SMP0109330); De Novo Triacylglycerol Biosynthesis TG(20:0/a-21:0/a-21:0) (SMP0109331); De Novo Triacylglycerol Biosynthesis TG(20:0/a-21:0/a-25:0) (SMP0109332); De Novo Triacylglycerol Biosynthesis TG(20:0/a-21:0/i-12:0) (SMP0109333); De Novo Triacylglycerol Biosynthesis TG(20:0/a-21:0/i-13:0) (SMP0109334); De Novo Triacylglycerol Biosynthesis TG(20:0/a-21:0/i-14:0) (SMP0109335); De Novo Triacylglycerol Biosynthesis TG(20:0/a-21:0/i-15:0) (SMP0109336); De Novo Triacylglycerol Biosynthesis TG(20:0/a-21:0/i-16:0) (SMP0109337); De Novo Triacylglycerol Biosynthesis TG(20:0/a-21:0/i-17:0) (SMP0109338); De Novo Triacylglycerol Biosynthesis TG(20:0/a-21:0/i-18:0) (SMP0109339); De Novo Triacylglycerol Biosynthesis TG(20:0/a-21:0/i-19:0) (SMP0109340); De Novo Triacylglycerol Biosynthesis TG(20:0/a-21:0/i-20:0) (SMP0109341); De Novo Triacylglycerol Biosynthesis TG(20:0/a-21:0/i-21:0) (SMP0109342); De Novo Triacylglycerol Biosynthesis TG(20:0/a-21:0/i-22:0) (SMP0109343); De Novo Triacylglycerol Biosynthesis TG(20:0/a-21:0/i-24:0) (SMP0109344); De Novo Triacylglycerol Biosynthesis TG(20:0/a-25:0/a-25:0) (SMP0109345); De Novo Triacylglycerol Biosynthesis TG(20:0/a-25:0/i-12:0) (SMP0109346); De Novo Triacylglycerol Biosynthesis TG(20:0/a-25:0/i-13:0) (SMP0109347); De Novo Triacylglycerol Biosynthesis TG(20:0/a-25:0/i-14:0) (SMP0109348); De Novo Triacylglycerol Biosynthesis TG(20:0/a-25:0/i-15:0) (SMP0109349); De Novo Triacylglycerol Biosynthesis TG(20:0/a-25:0/i-16:0) (SMP0109350); De Novo Triacylglycerol Biosynthesis TG(20:0/a-25:0/i-17:0) (SMP0109351); De Novo Triacylglycerol Biosynthesis TG(20:0/a-25:0/i-18:0) (SMP0109352); De Novo Triacylglycerol Biosynthesis TG(20:0/a-25:0/i-19:0) (SMP0109353); De Novo Triacylglycerol Biosynthesis TG(20:0/a-25:0/i-20:0) (SMP0109354); De Novo Triacylglycerol Biosynthesis TG(20:0/a-25:0/i-21:0) (SMP0109355); De Novo Triacylglycerol Biosynthesis TG(20:0/a-25:0/i-22:0) (SMP0109356); De Novo Triacylglycerol Biosynthesis TG(20:0/a-25:0/i-24:0) (SMP0109357); De Novo Triacylglycerol Biosynthesis TG(20:0/i-12:0/i-12:0) (SMP0109358); De Novo Triacylglycerol Biosynthesis TG(20:0/i-12:0/i-13:0) (SMP0109359); De Novo Triacylglycerol Biosynthesis TG(20:0/i-12:0/i-14:0) (SMP0109360); De Novo Triacylglycerol Biosynthesis TG(20:0/i-12:0/i-15:0) (SMP0109361); De Novo Triacylglycerol Biosynthesis TG(20:0/i-12:0/i-16:0) (SMP0109362); De Novo Triacylglycerol Biosynthesis TG(20:0/i-12:0/i-17:0) (SMP0109363); De Novo Triacylglycerol Biosynthesis TG(20:0/i-12:0/i-18:0) (SMP0109364); De Novo Triacylglycerol Biosynthesis TG(20:0/i-12:0/i-19:0) (SMP0109365); De Novo Triacylglycerol Biosynthesis TG(20:0/i-12:0/i-20:0) (SMP0109366); De Novo Triacylglycerol Biosynthesis TG(20:0/i-12:0/i-21:0) (SMP0109367); De Novo Triacylglycerol Biosynthesis TG(20:0/i-12:0/i-22:0) (SMP0109368); De Novo Triacylglycerol Biosynthesis TG(20:0/i-12:0/i-24:0) (SMP0109369); De Novo Triacylglycerol Biosynthesis TG(20:0/i-13:0/i-13:0) (SMP0109370); De Novo Triacylglycerol Biosynthesis TG(20:0/i-13:0/i-14:0) (SMP0109371); De Novo Triacylglycerol Biosynthesis TG(20:0/i-13:0/i-15:0) (SMP0109372); De Novo Triacylglycerol Biosynthesis TG(20:0/i-13:0/i-16:0) (SMP0109373); De Novo Triacylglycerol Biosynthesis TG(20:0/i-13:0/i-17:0) (SMP0109374); De Novo Triacylglycerol Biosynthesis TG(20:0/i-13:0/i-18:0) (SMP0109375); De Novo Triacylglycerol Biosynthesis TG(20:0/i-13:0/i-19:0) (SMP0109376); De Novo Triacylglycerol Biosynthesis TG(20:0/i-13:0/i-20:0) (SMP0109377); De Novo Triacylglycerol Biosynthesis TG(20:0/i-13:0/i-21:0) (SMP0109378); De Novo Triacylglycerol Biosynthesis TG(20:0/i-13:0/i-22:0) (SMP0109379); De Novo Triacylglycerol Biosynthesis TG(20:0/i-13:0/i-24:0) (SMP0109380); De Novo Triacylglycerol Biosynthesis TG(20:0/i-14:0/i-14:0) (SMP0109381); De Novo Triacylglycerol Biosynthesis TG(20:0/i-14:0/i-15:0) (SMP0109382); De Novo Triacylglycerol Biosynthesis TG(20:0/i-14:0/i-16:0) (SMP0109383); De Novo Triacylglycerol Biosynthesis TG(20:0/i-14:0/i-17:0) (SMP0109384); De Novo Triacylglycerol Biosynthesis TG(20:0/i-14:0/i-18:0) (SMP0109385); De Novo Triacylglycerol Biosynthesis TG(20:0/i-14:0/i-19:0) (SMP0109386); De Novo Triacylglycerol Biosynthesis TG(20:0/i-14:0/i-20:0) (SMP0109387); De Novo Triacylglycerol Biosynthesis TG(20:0/i-14:0/i-21:0) (SMP0109388); De Novo Triacylglycerol Biosynthesis TG(20:0/i-14:0/i-22:0) (SMP0109389); De Novo Triacylglycerol Biosynthesis TG(20:0/i-14:0/i-24:0) (SMP0109390); De Novo Triacylglycerol Biosynthesis TG(20:0/i-15:0/i-15:0) (SMP0109391); De Novo Triacylglycerol Biosynthesis TG(20:0/i-15:0/i-16:0) (SMP0109392); De Novo Triacylglycerol Biosynthesis TG(20:0/i-15:0/i-17:0) (SMP0109393); De Novo Triacylglycerol Biosynthesis TG(20:0/i-15:0/i-18:0) (SMP0109394); De Novo Triacylglycerol Biosynthesis TG(20:0/i-15:0/i-19:0) (SMP0109395); De Novo Triacylglycerol Biosynthesis TG(20:0/i-15:0/i-20:0) (SMP0109396); De Novo Triacylglycerol Biosynthesis TG(20:0/i-15:0/i-21:0) (SMP0109397); De Novo Triacylglycerol Biosynthesis TG(20:0/i-15:0/i-22:0) (SMP0109398); De Novo Triacylglycerol Biosynthesis TG(20:0/i-15:0/i-24:0) (SMP0109400); De Novo Triacylglycerol Biosynthesis TG(20:0/i-16:0/i-16:0) (SMP0109401); De Novo Triacylglycerol Biosynthesis TG(20:0/i-16:0/i-17:0) (SMP0109402); De Novo Triacylglycerol Biosynthesis TG(20:0/i-16:0/i-18:0) (SMP0109403); De Novo Triacylglycerol Biosynthesis TG(20:0/i-16:0/i-19:0) (SMP0109404); De Novo Triacylglycerol Biosynthesis TG(20:0/i-16:0/i-20:0) (SMP0109405); De Novo Triacylglycerol Biosynthesis TG(20:0/i-16:0/i-21:0) (SMP0109406); De Novo Triacylglycerol Biosynthesis TG(20:0/i-16:0/i-22:0) (SMP0109407)

Protein: Dihydroxyacetone phosphate acyltransferase (gene GNPAT, UniProt A4IF87, BMDBP00212) (part 34 of 47)